# Mucin type O-glycan biosynthesis
KEGG reference pathway map00512
Class: Metabolism > Glycan biosynthesis and metabolism

O-glycans are a class of glycans that modify serine or threonine residues of proteins. Biosynthesis of O-glycans starts from the transfer of N-acetylgalactosamine (GalNAc) to serine or threonine. The first GalNAc may be extended with sugars including galactose, N-acetylglucosamine, fucose, or sialic acid, but not mannose, glucose, or xylose. Depending on the sugars added, there are four common O-glycan core structures, cores 1 through 4, and an additional four, cores 5 though 8. Mucins are highly O-glycosylated glycoproteins ubiquitous in mucous secretions on cell surfaces and in body fluids. Mucin O-glycans can be branched, and many sugars or groups of sugars are antigenic. Important modifications of mucin O-glycans include O-acetylation of sialic acid and O-sulfation of galactose and N-acetylglucosamine.

O-glycan biosynthesis, mucin type core (module M00056):
1. [Protein]-L-serine + UDP-N-acetyl-D-galactosamine => Tn antigen. Reaction R05907: UDP-N-acetyl-D-galactosamine + [Protein]-L-serine <=> UDP + Tn antigen [EC 2.4.1.41]. Catalysed by polypeptide N-acetylgalactosaminyltransferase (GALNT, K00710). Genes: human POC1B-GALNT4, GALNT6, GALNT5, GALNT13, GALNT15, GALNTL5, GALNT1, GALNT2, GALNT3, GALNT8, GALNT18, GALNTL6, GALNT9, GALNT7, GALNT10, GALNT16, GALNT11, GALNT17, GALNT14, GALNT12, GALNT4.
2. Tn antigen => Thomsen-Friedenreich antigen. Reaction R05908: UDP-D-galactose + Tn antigen <=> UDP + Thomsen-Friedenreich antigen [EC 2.4.1.122]. Catalysed by glycoprotein-N-acetylgalactosamine 3-beta-galactosyltransferase (C1GALT1, K00731); C1GALT1-specific chaperone 1 (C1GALT2, C1GALT1C1, K09653). Genes: human C1GALT1, C1GALT1C1, C1GALT1C1L.
3. Thomsen-Friedenreich antigen => (Gal)1 (GalNAc)1 (GlcNAc)1 (Ser/Thr)1. Reaction R05912: UDP-N-acetyl-D-glucosamine + Thomsen-Friedenreich antigen <=> UDP + G00025 [EC 2.4.1.102]. Catalysed by beta-1,3-galactosyl-O-glycosyl-glycoprotein beta-1,6-N-acetylglucosaminyltransferase (GCNT1, K00727); N-acetylglucosaminyltransferase 3, mucin type (GCNT3, K09662); beta-1,6-N-acetylglucosaminyltransferase 4 (GCNT4, K09663). Genes: human GCNT1, GCNT3, GCNT4.
4. From the product of step 1: Tn antigen => (GalNAc)1 (GlcNAc)1 (Ser/Thr)1. Reaction R05909: UDP-N-acetyl-D-glucosamine + Tn antigen <=> UDP + G00028 [EC 2.4.1.147]. Catalysed by acetylgalactosaminyl-O-glycosyl-glycoprotein beta-1,3-N-acetylglucosaminyltransferase (B3GNT6, K00739). Genes: human B3GNT6.
5. (GalNAc)1 (GlcNAc)1 (Ser/Thr)1 => (GalNAc)1 (GlcNAc)2 (Ser/Thr)1. Reaction R05915: UDP-N-acetyl-D-glucosamine + G00028 <=> UDP + G00029 [EC 2.4.1.148]. Catalysed by N-acetylglucosaminyltransferase 3, mucin type (GCNT3, K09662). Genes: human GCNT3.
6. From the product of step 1: Tn antigen => (GalNAc)1 (GlcNAc)1 (Ser/Thr)1. Reaction R05910: UDP-N-acetyl-D-glucosamine + Tn antigen <=> UDP + G00031 [EC 2.4.1.102, 2.4.1.148]. Catalysed by beta-1,3-galactosyl-O-glycosyl-glycoprotein beta-1,6-N-acetylglucosaminyltransferase (GCNT1, K00727). Genes: human GCNT1.

Further reactions:
  Tn antigen => Sialyl-Tn antigen. Reaction R05911: CMP-N-acetylneuraminate + Tn antigen <=> CMP + Sialyl-Tn antigen [EC 2.4.3.3]. Catalysed by alpha-N-acetylgalactosaminide alpha-2,6-sialyltransferase (sialyltransferase 7A) (ST6GALNAC1, K03479). Genes: human ST6GALNAC1.
  Thomsen-Friedenreich antigen => Sialyl T antigen. Reaction R05913: CMP-N-acetylneuraminate + Thomsen-Friedenreich antigen <=> CMP + Sialyl T antigen [EC 2.4.3.4]. Catalysed by beta-galactoside alpha-2,3-sialyltransferase (sialyltransferase 4A) (ST3GAL1, K00780); beta-galactoside alpha-2,3-sialyltransferase (sialyltransferase 4B) (ST3GAL2, K03368). Genes: human ST3GAL1, ST3GAL2.
  Sialyl T antigen => (Gal)1 (GalNAc)1 (Neu5Ac)2 (Ser/Thr)1. Reaction R05914: CMP-N-acetylneuraminate + Sialyl T antigen <=> CMP + G00027 [EC 2.4.3.3, 2.4.3.7]. Catalysed by N-acetylgalactosaminide alpha-2,6-sialyltransferase (sialyltransferase 7C) (ST6GALNAC3, K03373); N-acetylgalactosaminide alpha-2,6-sialyltransferase (sialyltransferase 7D) (ST6GALNAC4, K03374); alpha-N-acetylgalactosaminide alpha-2,6-sialyltransferase (sialyltransferase 7A) (ST6GALNAC1, K03479); alpha-N-acetylgalactosaminide alpha-2,6-sialyltransferase (sialyltransferase 7B) (ST6GALNAC2, K06616). Genes: human ST6GALNAC3, ST6GALNAC4, ST6GALNAC1, ST6GALNAC2.
  Thomsen-Friedenreich antigen => (Gal)1 (GalNAc)1 (Neu5Ac)1 (Ser/Thr)1. Reaction R12704: CMP-N-acetylneuraminate + Thomsen-Friedenreich antigen <=> CMP + G10794 [EC 2.4.3.3]. Catalysed by alpha-N-acetylgalactosaminide alpha-2,6-sialyltransferase (sialyltransferase 7A) (ST6GALNAC1, K03479); alpha-N-acetylgalactosaminide alpha-2,6-sialyltransferase (sialyltransferase 7B) (ST6GALNAC2, K06616). Genes: human ST6GALNAC1, ST6GALNAC2.
  Thomsen-Friedenreich antigen => (Gal)1 (GalNAc)1 (GlcNAc)1 (Ser/Thr)1. Reaction R12705: UDP-N-acetyl-D-glucosamine + Thomsen-Friedenreich antigen <=> UDP + G13153. Catalysed by beta-1,3-N-acetylglucosaminyltransferase 3 (B3GNT3, K07970). Genes: human B3GNT3.
  (GalNAc)1 (GlcNAc)1 (Ser/Thr)1 => (Gal)1 (GalNAc)1 (GlcNAc)1 (Ser/Thr)1. Reaction R07628: UDP-D-galactose + G00031 <=> UDP + G00032 [EC 2.4.1.-]. Catalysed by beta-1,4-galactosyltransferase 5 (B4GALT5, K09905). Genes: human B4GALT5.

Other compounds on the map:
  (GalNAc)2 (Ser/Thr)1 (G00030)
  (GalNAc)2 (Ser/Thr)1 (G00033)
  (Gal)1 (GalNAc)1 (Ser/Thr)1 (G00034)

Modules:
  O-glycan biosynthesis, mucin type core (M00056)

Related pathways:
  Glycosaminoglycan biosynthesis - keratan sulfate (map00533)

Cross-references:
  GO: 0006493

References:
  Brockhausen I. Pathways of O-glycan biosynthesis in cancer cells. Biochim Biophys Acta 1473:67-95 (1999) doi:10.1016/S0304-4165(99)00170-1
  Iwai T et al. Molecular cloning and characterization of a novel UDP-GlcNAc:GalNAc-peptide beta1,3-N-acetylglucosaminyltransferase (beta 3Gn-T6), an enzyme synthesizing the core 3 structure of O-glycans. J Biol Chem 277:12802-9 (2002) doi:10.1074/jbc.M112457200
  Korekane H et al. Purification and cDNA cloning of UDP-GlcNAc:GlcNAcbeta1-3Galbeta1-4Glc(NAc)-R [GlcNAc to Gal]beta1,6N-acetylglucosaminyltransferase from rat small intestine: a major carrier of dIGnT activity in rat small intestine. Glycobiology 13:387-400 (2003) doi:10.1093/glycob/cwg044
  van Die I et al. The acceptor substrate specificity of human beta4-galactosyltransferase V indicates its potential function in O-glycosylation. FEBS Lett 450:52-6 (1999) doi:10.1016/S0014-5793(99)00462-7
  Marcos NT et al. Role of the human ST6GalNAc-I and ST6GalNAc-II in the synthesis of the cancer-associated sialyl-Tn antigen. Cancer Res 64:7050-7 (2004) doi:10.1158/0008-5472.CAN-04-1921
  Lee YC et al. Molecular cloning and functional expression of two members of mouse NeuAcalpha2,3Galbeta1,3GalNAc GalNAcalpha2,6-sialyltransferase family, ST6GalNAc  III and IV. J Biol Chem 274:11958-67 (1999) doi:10.1074/jbc.274.17.11958
  Kudelka MR et al. Simple sugars to complex disease--mucin-type O-glycans in cancer. Adv Cancer Res 126:53-135 (2015) doi:10.1016/bs.acr.2014.11.002
  Yeh JC et al. Novel sulfated lymphocyte homing receptors and their control by a Core1 extension beta 1,3-N-acetylglucosaminyltransferase. Cell 105:957-69 (2001) doi:10.1016/S0092-8674(01)00394-4
  PubMed ids linked to this entry: 10207017, 10350056, 10580130, 11439191, 11821425, 12626393, 15466199, 25727146
